Organism: Homo sapiens
Source: miRTarBase
Content: experimentally tested microRNA to target interactions; genes are those of the organism named

Repressed targets with strong evidence (2):
- IGF1R (insulin like growth factor 1 receptor): Luciferase reporter assay, qRT-PCR, Western blot (site UACCUC); PMID 27347338
- PBX3 (PBX homeobox 3): Luciferase reporter assay, Microarray, Immunoprecipitaion (IP), qRT-PCR; PMID 32157373

Weak evidence from HITS-CLIP, PMID 19536157 (2):
NAP1L1 PAFAH2

Weak evidence from HITS-CLIP, PMID 23313552 (16):
ADH5, CTPS1, CHTOP, PRSS22, IPO9, KIAA1328, AMD1, DNAJC28, NHLRC2, ZNF799, ZNF443, ZNF417, ATXN2, FPR1, POLR3D, EDEM3

Weak evidence from HITS-CLIP, PMID 23706177 (23):
DNAH9, CDKAL1, RFC2, CPA4, SLC38A7, MTX3, STAT2, RAB19, ZFAND4, BRI3BP, SAR1A, EIF4A3, ZNF584, ARL8B, COX6B1, PRIM2, ZNF578, ITGA3, ZNF738, INTS7, SLC19A3, PHACTR4, DTX3L

Weak evidence from HITS-CLIP, PMID 23824327 (3):
RWDD1, ZNF556, FMO4

Weak evidence from PAR-CLIP, PMID 20371350 (17):
- ABHD17C (abhydrolase domain containing 17C, depalmitoylase)
- BACH1 (BTB domain and CNC homolog 1)
- C1orf21 (chromosome 1 open reading frame 21)
- CALU (calumenin)
- E2F6 (E2F transcription factor 6)
- EMILIN2 (elastin microfibril interfacer 2)
- GNG5 (G protein subunit gamma 5)
- GOLGA4 (golgin A4)
- HMGA2 (high mobility group AT-hook 2)
- PARP16 (poly(ADP-ribose) polymerase family member 16)
- PEG10 (paternally expressed 10)
- SURF4 (surfeit 4)
- TGOLN2 (trans-golgi network protein 2)
- THYN1 (thymocyte nuclear protein 1)
- TRIM71 (tripartite motif containing 71)
- VCF1 (VCP nuclear cofactor family member 1)
- ZBTB37 (zinc finger and BTB domain containing 37)

Weak evidence from PAR-CLIP, PMID 21572407 (50):
IGF2BP1, UBXN2B, SLC16A9, IGF2BP3, ASPNAT, DNAL1, USP38, CDV3, SUOX, LRIG3, BEND4, RRM2, MSI2, PRORP, ZNF460, CCNT2, TGFBR3, EPHA4, CBX5, PGRMC1, DUSP1, ARIH1, AKAP8, HAND1, MAPK6,
COLEC12, NAA30, RAD18, CDKN1A, FAM222B, ZNF611, PDZD8, RBM12B, PMPCA, ADIPOR2, MXD1, PEX11B, FBXL20, PLEKHA3, ACTA1, C19orf47, SALL3, TXLNA, ZNF200, ECHDC1, MCF2L2, ZNF264, TXLNG, PM20D2, HASPIN

Weak evidence from PAR-CLIP, PMID 22012620 (5):
LEFTY1, OPRL1, RRAD, SOD2, WASL

Weak evidence from PAR-CLIP, PMID 22100165 (6):
- ATP6V1G1 (ATPase H+ transporting V1 subunit G1)
- KIF27 (kinesin family member 27)
- COXFA4P1 (COXFA4 pseudogene 1)
- ZNF774 (zinc finger protein 774)
- ANKRD46 (ankyrin repeat domain 46)
- FMNL3 (formin like 3)

Weak evidence from PAR-CLIP, PMID 22291592 (4):
- PLEKHO1 (pleckstrin homology domain containing O1)
- SLC12A7 (solute carrier family 12 member 7)
- SNX17 (sorting nexin 17)
- TBC1D19 (TBC1 domain family member 19)

Weak evidence from PAR-CLIP, PMID 23446348 (28):
- AK4 (adenylate kinase 4)
- ARID3B (AT-rich interaction domain 3B)
- C1orf210 (chromosome 1 open reading frame 210)
- CD59 (CD59 molecule (CD59 blood group))
- COIL (coilin)
- DIABLO (diablo IAP-binding mitochondrial protein)
- DNA2 (DNA replication helicase/nuclease 2)
- DVL3 (dishevelled segment polarity protein 3)
- ESPL1 (extra spindle pole bodies like 1, separase)
- FBXW2 (F-box and WD repeat domain containing 2)
- FERRY3 (FERRY endosomal RAB5 effector complex subunit 3)
- FIGN (fidgetin, microtubule severing factor)
- FZD9 (frizzled class receptor 9)
- IGDCC4 (immunoglobulin superfamily DCC subclass member 4)
- IKZF3 (IKAROS family zinc finger 3)
- NCKIPSD (NCK interacting protein with SH3 domain)
- NUP155 (nucleoporin 155)
- ONECUT2 (one cut homeobox 2)
- PPP2R2A (protein phosphatase 2 regulatory subunit Balpha)
- RDX (radixin)
- SMC1A (structural maintenance of chromosomes 1A)
- STK4 (serine/threonine kinase 4)
- TRMO (tRNA methyltransferase O)
- TSLIG1 (tRNA splicing ligase complex subunit 1)
- YOD1 (YOD1 deubiquitinase)
- ZCCHC3 (zinc finger CCHC-type containing 3)
- ZNF566 (zinc finger protein 566)
- ZNF644 (zinc finger protein 644)

Weak evidence from PAR-CLIP, PMID 23592263 (92):
- FXN (frataxin)
- ATXN7L3 (ataxin 7 like 3)
- LYN (LYN proto-oncogene, Src family tyrosine kinase)
- CEP120 (centrosomal protein 120)
- SACK1G (scaffolding CK1 anchoring protein G)
- ATG12 (autophagy related 12)
- CRY2 (cryptochrome circadian regulator 2)
- POLR2D (RNA polymerase II subunit D)
- MIEF1 (mitochondrial elongation factor 1)
- IFNLR1 (interferon lambda receptor 1)
- FNDC3A (fibronectin type III domain containing 3A)
- ACOT9 (acyl-CoA thioesterase 9)
- DISC1 (DISC1 scaffold protein)
- H2BC12 (H2B clustered histone 12)
- PDP2 (pyruvate dehydrogenase phosphatase catalytic subunit 2)
- PCGF3 (polycomb group ring finger 3)
- ZC3HAV1L (ZC3HAV1 like)
- THEM6 (thioesterase superfamily member 6)
- MRPL12 (mitochondrial ribosomal protein L12)
- KREMEN1 (kringle containing transmembrane protein 1)
- RABL2B (RAB, member of RAS oncogene family like 2B)
- HERPUD1 (homocysteine inducible ER protein with ubiquitin like domain 1)
- AP1S1 (adaptor related protein complex 1 subunit sigma 1)
- YAE1 (YAE1 maturation factor of ABCE1)
- ZNF587 (zinc finger protein 587)
- ATG9A (autophagy related 9A)
- NKAPD1 (NKAP domain containing 1)
- COL8A1 (collagen type VIII alpha 1 chain)
- GLO1 (glyoxalase I)
- MEIS3P1 (Meis homeobox 3 pseudogene 1)
- POFUT3 (protein O-fucosyltransferase 3)
- QDPR (quinoid dihydropteridine reductase)
- ZNF8 (zinc finger protein 8)
- EIF4G2 (eukaryotic translation initiation factor 4 gamma 2)
- TNFSF9 (TNF superfamily member 9)
- ATP6V1F (ATPase H+ transporting V1 subunit F)
- TMED5 (transmembrane p24 trafficking protein 5)
- ARID3A (AT-rich interaction domain 3A)
- LRRC20 (leucine rich repeat containing 20)
- FAM43A (family with sequence similarity 43 member A)
- ICOSLG (inducible T cell costimulator ligand)
- RHD (Rh blood group D antigen)
- AREL1 (apoptosis resistant E3 ubiquitin protein ligase 1)
- MLLT10 (MLLT10 histone lysine methyltransferase DOT1L cofactor)
- TUBB2A (tubulin beta 2A class IIa)
- RRM1 (ribonucleotide reductase catalytic subunit M1)
- NAA20 (N-alpha-acetyltransferase 20, NatB catalytic subunit)
- PPP1R15B (protein phosphatase 1 regulatory subunit 15B)
- HMGA1 (high mobility group AT-hook 1)
- MDM4 (MDM4 regulator of p53)
- C1RL (complement C1r subcomponent like)
- AHR (aryl hydrocarbon receptor)
- MTUS1 (microtubule associated scaffold protein 1)
- ZNF28 (zinc finger protein 28)
- GABPB1 (GA binding protein transcription factor subunit beta 1)
- ZBTB5 (zinc finger and BTB domain containing 5)
- RAB40C (RAB40C, member RAS oncogene family)
- EFHD2 (EF-hand domain family member D2)
- CCND1 (cyclin D1)
- LIMD2 (LIM domain containing 2)
- C19orf53 (chromosome 19 open reading frame 53)
- NUCB2 (nucleobindin 2)
- AHCYL2 (adenosylhomocysteinase like 2)
- NR6A1 (nuclear receptor subfamily 6 group A member 1)
- YWHAZ (tyrosine 3-monooxygenase/tryptophan 5-monooxygenase activation protein zeta)
- OPA3 (outer mitochondrial membrane lipid metabolism regulator OPA3)
- PLXND1 (plexin D1)
- GRPEL2 (GrpE like 2, mitochondrial)
- OTULINL (OTU deubiquitinase with linear linkage specificity like)
- SLC20A1 (solute carrier family 20 member 1)
- SLC11A2 (solute carrier family 11 member 2)
- KIAA0930 (KIAA0930)
- SYNJ2BP (synaptojanin 2 binding protein)
- KCTD21 (potassium channel tetramerization domain containing 21)
- NOM1 (nucleolar protein with MIF4G domain 1)
- PGM2L1 (phosphoglucomutase 2 like 1)
- PMAIP1 (phorbol-12-myristate-13-acetate-induced protein 1)
- TSC22D2 (TSC22 domain family member 2)
- MAP2K7 (mitogen-activated protein kinase kinase 7)
- RNF144B (ring finger protein 144B)
- EDN1 (endothelin 1)
- ABT1 (activator of basal transcription 1)
- RIMOC1 (RAB7A interacting MON1-CCZ1 complex subunit 1)
- VCL (vinculin)
- RABL2A (RAB, member of RAS oncogene family like 2A)
- BZW1 (basic leucine zipper and W2 domains 1)
- KLHDC8B (kelch domain containing 8B)
- PLAGL2 (PLAG1 like zinc finger 2)
- NOA1 (nitric oxide associated 1)
- TMTC3 (transmembrane O-mannosyltransferase targeting cadherins 3)
- ATXN7L3B (ataxin 7 like 3B)
- SOCS1 (suppressor of cytokine signaling 1)

Weak evidence from PAR-CLIP, PMID 24398324 (28):
- ACER2 (alkaline ceramidase 2)
- CELF1 (CUGBP Elav-like family member 1)
- CEP135 (centrosomal protein 135)
- CLDN12 (claudin 12)
- GGA3 (golgi associated, gamma adaptin ear containing, ARF binding protein 3)
- H2BC5 (H2B clustered histone 5)
- KMT2D (lysine methyltransferase 2D)
- KPNA5 (karyopherin subunit alpha 5)
- MBD2 (methyl-CpG binding domain protein 2)
- MFSD8 (major facilitator superfamily domain containing 8)
- NCOA3 (nuclear receptor coactivator 3)
- NHLRC3 (NHL repeat containing 3)
- NSD1 (nuclear receptor binding SET domain protein 1)
- PDE12 (phosphodiesterase 12)
- PLCG2 (phospholipase C gamma 2)
- RAB11FIP4 (RAB11 family interacting protein 4)
- RBFOX2 (RNA binding fox-1 homolog 2)
- RNF44 (ring finger protein 44)
- RNFT1 (ring finger protein, transmembrane 1)
- SDR42E1 (short chain dehydrogenase/reductase family 42E, member 1)
- SEMA4C (semaphorin 4C)
- SLC10A7 (solute carrier family 10 member 7)
- SLC5A6 (solute carrier family 5 member 6)
- SMARCAD1 (SNF2 related chromatin remodeling ATPase with DExD box 1)
- SMCR8 (SMCR8-C9orf72 complex subunit)
- STRN (striatin)
- SUMO1 (small ubiquitin like modifier 1)
- THBS1 (thrombospondin 1)

Weak evidence from PAR-CLIP, PMID 26701625 (27):
CASTOR2, CRX, CXCL8, DYRK3, ERO1A, FNDC9, GATM, GPAT4, KIAA1143, MARCKSL1, MARS2, MEF2D, MIDN, MYO18A, PBX2, PDLIM5, PLD3, POLL, POTEG, POTEM, RHBDF2, SOCS7, SYT1, TOMM40L, TRAPPC10,
TUBB4A, ZNF609

Weak evidence from PAR-CLIP, PMID 27292025 (10):
MAGEA6, MAGEA3, MAGEA12, TMED4, STX3, PDGFB, USP47, IL6R, AQP6, PRR5-ARHGAP8

microRNA: hsa-miR-4458
